Pathway figure: Anti-tumor mechanisms of postbiotics
Paper: Postbiotics: emerging bioactive agents in cancer therapy. Sihan Li, et al. Cancer Biol Med. 2026 Apr 15;23(4). PMC13115405, F2
Possible Homo sapiens genes, matched automatically to the figure's text: BAX, TIMP3, TLR2, MYD88, NLRC5

Caption: Anti-tumor mechanisms of postbiotics. Interventions targeting major pathways regulating tumor growth and metastasis: (i) EPS induce apoptosis by upregulating the expression of Caspase-3, Caspase-9, and Bax, while simultaneously downregulating Bcl-2 expression. (ii) Bacteriocins (Plpl_18) inhibit tumor proliferation in OSCC by interfering with the p38/NF-κB signaling pathway. (iii) By disrupting tumor cell–fibronectin adhesion, inhibiting invadopodia formation, and blocking TGF-β-driven epithelial-to-mesenchymal transition, EPS collectively suppress tumor cell metastasis. (iv) EPS suppress tumor angiogenesis by downregulating the expression of VEGF and HIF-1α and upregulating the expression of TIMP-3 and HO-1. Regulated immune microenvironment and enhanced anti-tumor immunity: (i) OMVs drive macrophage repolarization toward the M1 phenotype, thus reshaping the tumor immune microenvironment and inducing pyroptosis. (ii) Heat-killed bacteria and metabolites (Post-ZW18) from Lactobacillus kefiri ZW18 activate the TLR2/NF-κB pathway and significantly increase the phagocytic capacity of macrophages. (iii) Sphinganine produced by Lactobacillus paracasei CNCM I-5220 engages the MYD88/NF-κB axis, thereby inducing the transcriptional upregulation of NLRC5, enhancing HLA-I display on malignant cells, and facilitating more efficient recognition and cytolysis by tumor-reactive CD8+ T cells. (iv) Inactivated Akkermansia muciniphila, together with its outer-membrane phospholipid (a15:0-i15:0 PE), reprograms the activation threshold of DCs via TLR2 signaling, thus promoting their maturation and potentiating anti-tumor immune responses. Improved metabolic reprogramming: (i) Postbiotic factors from Lactobacillus plantarum CGMCC 8198 suppress the key cholesterol-biosynthetic regulators HMGCR and SREBP-2, thereby limiting intracellular lipid accrual and restricting tumor cells’ access to critical lipid substrates. (ii) Sodium butyrate generated by Firmicutes constrains aerobic glycolysis in hepatocellular carcinoma via the c-Myc/hexokinase-2 axis, decreases ATP output, and ultimately triggers apoptosis in malignant cells. (iii) An attenuated Salmonella strain (SGN1) engineered to overexpress L-methioninase (METase) selectively depletes methionine in the tumor microenvironment, thereby curbing malignant cell proliferation. (iv) Engineered bacteria expressing cystathionine-γ-lyase (CGL) selectively drain cysteine and block its downstream metabolic flux, thereby heightening tumor cell susceptibility to ferroptotic cell death. Synergistic application with other antitumor therapies: (i) Metabolites from Limosilactobacillus fermentum and Lactiplantibacillus plantarum isolated from mule milk markedly increase 5-FU sensitivity in colorectal cancer cells, and concurrently attenuate 5-FU-associated cytotoxicity in HEK-293 cells. (ii) Bacterial metabolites can transcriptionally increase the abundance of TA and HLA-I on malignant cells, thereby increasing their susceptibility to tumor antigen-specific CTL killing in vitro and in vivo, potentiating ICI efficacy, and yielding synergistic antitumor activity. (iii) The microbial metabolite I3A engages the AhR/IL-10/Wnt cascade, thus driving epithelial proliferation and differentiation; reinforcing mucosal barrier integrity; and mitigating radiation-induced enteropathy/dysbiosis while also decreasing chemotherapy-associated intestinal injury. 5-FU, fluorouracil; AhR, aryl hydrocarbon receptor; ATP, adenosine triphosphate; CO2, carbon dioxide; CTL, cytotoxic T-lymphocyte; DC, dendritic cell; EPS, exopolysaccharides; HIF-1α, hypoxia inducible factor-1α; HLA-I, human leukocyte antigen class I; HMGCR, 3-hydroxy-3-methyl-glutaryl-CoA reductase; HO-1, heme oxygenase; I3A, indole-3-aldehyde; ICIs, immune-checkpoint inhibitors; IL-10, interleukin-10; MYD88, myeloid differentiation primary response gene 88; NF-κB, nuclear factor-k-gene binding; NLRC5, NOD-like receptor caspase recruitment domain-containing 5; O2, oxygen; OMVs, outer-membrane vesicles; OSCC, oral squamous cell carcinoma; SREBP-2, sterol regulatory element-binding protein 2; TGF-β, transforming growth factor-β; TA, tumor-antigen; TIMP-3, tissue inhibitor of metalloproteinases-3; TLR2, toll like receptors 2; VEGF, vascular endothelial growth factor. (This figure was created with Adobe Illustrator.)
